(S)-2-Methylbutanoyl-[acp]
KEGG compound C21129
Also called: (S)-2-Methylbutanoyl-[acyl-carrier protein]

[Properties]
  Formula: C5H9OSR

[Reactions]
  Monacolin J acid + (S)-2-Methylbutanoyl-[acp] <=> Lovastatin acid + Acyl-carrier protein (R11126, EC 2.3.1.238)
  2 Malonyl-CoA + Acyl-carrier protein + 2 NADPH + 2 H+ + S-Adenosyl-L-methionine <=> (S)-2-Methylbutanoyl-[acp] + 2 CoA + 2 CO2 + 2 NADP+ + S-Adenosyl-L-homocysteine + H2O (R11445, EC 2.3.1.244)

[Pathways]
  Biosynthesis of various other secondary metabolites (map00997)
  Metabolic pathways (map01100)
  Biosynthesis of secondary metabolites (map01110)

[Modules]
  Lovastatin biosynthesis, malonyl-CoA => lovastatin acid (M00893)

[Cross-references]
  PubChem: 312642098
